MNXR150093: beta-isorenieratene:acceptor oxidoreductase/methyltranferase (phi-ring forming)

Reaction: 2 Reduced acceptor (MNXM1102419) + Isorenieratene (MNXM7453) = beta-Isorenieratene (MNXM7128) + 2 Acceptor (MNXM8975)
Not balanced or not checked.
Compounds:
- Reduced acceptor (MNXM1102419; keggC:C00030)
- Isorenieratene (MNXM7453; chebi:80196), C40H48, charge 0, SMILES CC1=CC=C(C)C(/C=C/C(C)=C/C=C/C(C)=C/C=C/C=C(C)/C=C/C=C(C)/C=C/C2=C(C)C(C)=CC=C2C)=C1C
- beta-Isorenieratene (MNXM7128; chebi:80461), C40H52, charge 0, SMILES CC1=CC=C(C)C(/C=C/C(C)=C/C=C/C(C)=C/C=C/C=C(C)/C=C/C=C(C)/C=C/C2=C(C)CCCC2(C)C)=C1C
- Acceptor (MNXM8975; keggC:C00028)
EC numbers: 1.3.99.39 (carotenoid phi-ring synthase)

The same reaction in each source database:
- KEGG R07858 (beta-isorenieratene:acceptor oxidoreductase/methyltranferase (phi-ring forming)): beta-Isorenieratene + 2 Acceptor <=> Isorenieratene + 2 Reduced acceptor
